MNXR137816: rhamnosyltransferase 2

Reaction: dTDP-4-dehydro-beta-L-rhamnose + L-rhamnosyl-3-hydroxydecanoyl-3-hydroxydecanoate = dTDP + L-rhamnosyl-Lrhamnosyl-3-hydroxydecanoyl-3-hydroxydecanoate
Not balanced or not checked.
Compounds:
- dTDP-4-dehydro-beta-L-rhamnose (MNXM1104310; chebi:62830), C16H22N2O15P2, charge -2, SMILES CC1=CN([C@H]2C[C@H](O)[C@@H](COP(=O)([O-])OP(=O)([O-])O[C@H]3O[C@@H](C)C(=O)[C@@H](O)[C@H]3O)O2)C(=O)NC1=O
- L-rhamnosyl-3-hydroxydecanoyl-3-hydroxydecanoate (MNXM738627; seedM:cpd17081)
- dTDP (MNXM152; chebi:58369), C10H13N2O11P2, charge -3, SMILES CC1=CN([C@H]2C[C@H](O)[C@@H](COP(=O)([O-])OP(=O)([O-])[O-])O2)C(=O)NC1=O
- L-rhamnosyl-Lrhamnosyl-3-hydroxydecanoyl-3-hydroxydecanoate (MNXM18947; seedM:cpd17080)

The same reaction in each source database:
- ModelSEED rxn13904 (rhamnosyltransferase 2; RHLC): 2 H+ + dTDP-4-oxo-L-rhamnose + L-rhamnosyl-3-hydroxydecanoyl-3-hydroxydecanoate = dTDP + L-rhamnosyl-Lrhamnosyl-3-hydroxydecanoyl-3-hydroxydecanoate
